MNXR189723: Inositol-1,2,3,4,5,6-hexaphosphate 2-phosphatase

Reaction: 1D-myo-inositol 1,3,4,5,6-pentakisphosphate + phosphate = 1D-myo-inositol hexakisphosphate + H2O
Mass and charge balanced.
EC numbers: 3.1.3.62 (multiple inositol-polyphosphate phosphatase); 3.1.3.8 (3-phytase)

The same reaction in each source database:
- BiGG MI123456PP (Inositol-1,2,3,4,5,6-hexaphosphate 2-phosphatase): Phosphate + 1D myo Inositol 1 3 4 5 6 pentakisphosphate C6H7O21P5 = H2O H2O + Myo-Inositol hexakisphosphate
- MetaCyc RXN-10944: phytate + H2O => D-myo-inositol 1,3,4,5,6-pentakisphosphate + phosphate
- ModelSEED rxn09991 (3-phytase, extracellular; 3-phytase; PHYT3e; myo-inositol-hexakisphosphate 5-phosphohydrolase): H2O + Phytate = Phosphate + Inositol 1,3,4,5,6-pentakisphosphate
- ModelSEED rxn15693 (myo-inositol-hexakisphosphate 5-phosphohydrolase; 3-phytase; R07584): H2O + Phytate = Phosphate + Inositol 1,3,4,5,6-pentakisphosphate
- ModelSEED rxn21245 (RXN-10944.r; 3-phytase; myo-inositol-hexakisphosphate 5-phosphohydrolase): H2O + Phytate = Phosphate + Inositol 1,3,4,5,6-pentakisphosphate
- VMH MINOHPPH: Water + myo-inositol hexakisphosphate(12-) => hydrogenphosphate + myo-inositol 1,3,4,5,6-pentakisphosphate(10-)
